ADIPOR1 (Homo sapiens): relations recorded in PhosphoSitePlus

ADIPOR1 has its phosphorylation controlled by GRK2 [PMID 25696921, 27251275, 35611695].